Organism: Homo sapiens
Source: PhosphoSitePlus regulatory sites

Modified sites with a known effect (2):
- S13 phosphorylation: PHSQRREsFLYRSDS | function: enzymatic activity, induced | PMID 12023945
- S535 phosphorylation: YQSKIPRsPSDLTNP | function: enzymatic activity, inhibited | PMID 11030732

Protein: PDE4C (phosphodiesterase 4C)
Protein type: EC 3.1.4.53; Nucleotide Metabolism - purine; Phosphodiesterase
UniProt: Q08493-2
